Organism: Homo sapiens
Source: UniProt family, subfamily

Members (4):
1. WNK1, WNK2, WNK3, WNK4

Category: WNK